# Acvr2a+Acvrl1
Organism: Mus musculus

Ligands in cell-cell communication lists:
Bmp10 (Bone morphogenetic protein 10): listed by LIANA mouse consensus
Gdf2 (Growth/differentiation factor 2): listed by LIANA mouse consensus